Candidate Homo sapiens genes, from OCR of the figure and alias matching: POR, HSD3B2, CYP21A2, CYP11A1, CYP17A1, HSD17B3, SRD5A2, PAPSS2

Caption: Schematic representation of human adrenal steroidogenesis. Steroidogenic enzymes are depicted in grey boxes supporting catalytic activities indicated by the black arrow. Co-factors for steroidogenic enzymes are represented by white boxes. The three main steroidogenic pathways are coloured as green for the mineralocorticoid, yellow for the glucocorticoid, and blue for the androgen pathway. An asterisk marks enzymes that are predominantly expressed in extra-adrenal tissues. StAR, steroidogenic acute regulatory protein; CYP11A1, cholesterol side-chain cleavage enzyme; CYP17A1, 17α-hydroxylase/17,20 lyase; CYB5A, cytochrome b5; SULT2A1, DHEA sulfotransferase; POR, P450 oxidoreductase; CYP21A2, 21-hydroxylase; HSD3B2, 3β-hydroxysteroid dehy­drogenase; CYP11B1, 11β-hydroxylase; CYP11B2, aldosterone synthase; HSD17B3, 17β-hydroxysteroid dehydrogenase type 3; SRD5A2, 5α-reductase type 2; Adx, adrenodoxin; AdR, adrenodoxin reductase.
Paper: Monogenic Disorders of Adrenal Steroidogenesis. Elizabeth S. Baranowski, et al. Horm Res Paediatr. 2018 Jul;89(5):292-310. PMC6067656, F1
Pathway figure: Schematic representation of human adrenal steroidogenesis
